Pathway figure: The Wnt/Beta-catenin signalling pathway
Paper: Wnt/β-catenin signalling in ovarian cancer: Insights into its hyperactivation and function in tumorigenesis. Vu Hong Loan Nguyen, et al. J Ovarian Res. 2019;12:122. PMC6905042, Fig. 1
Possible Homo sapiens genes, matched automatically to the figure's text: GSK3B, CTNNB1, APC

Caption: The Wnt/β-catenin signalling pathway. a Wnt signalling OFF. The absence of Wnt ligand binding to the FZD receptor prevents the interaction between FZD and LRP5/6. The destruction complex which resides in the cytoplasm binds to and promotes degradation of free cytoplasmic β-catenin. Specifically, CK1 and GSK-3β phosphorylate β-catenin, targeting it for βTrCP-mediated ubiquitination and subsequent proteasome degradation. Within the nucleus, the transcriptional repressor, Groucho binds to TCF and inhibits its transcriptional activity. b Wnt signalling ON. Binding of a Wnt ligand to FZD and LRP5/6 promotes the recruitment of DVL and the destruction complex to the membrane. As a result, the destruction complex’s ability to phosphorylate and degrade cytoplasmic β-catenin is inhibited. Cytoplasmic β-catenin accumulates and is translocated into the nucleus where it displaces Groucho and binds to TCF. Together with co-activators, the transcription of downstream target genes is initiated
